MNXR150716: geranyl-diphosphate diphosphate-lyase [(E)-beta-ocimene-forming]

Reaction: (2E)-geranyl diphosphate (MNXM100) = diphosphate (MNXM11) + (E)-beta-ocimene (MNXM733891)
Mass and charge balanced.
Compounds:
- (2E)-geranyl diphosphate (MNXM100; chebi:58057), C10H17O7P2, charge -3, SMILES CC(C)=CCC/C(C)=C/COP(=O)([O-])OP(=O)([O-])[O-]
- diphosphate (MNXM11; chebi:33019), HO7P2, charge -3, SMILES [H]OP(=O)([O-])OP(=O)([O-])[O-]
- (E)-beta-ocimene (MNXM733891; chebi:64280), C10H16, charge 0, SMILES C=C/C(C)=C/CC=C(C)C
EC numbers: 4.2.3; 4.2.3.-; 4.2.3.106 ((E)-beta-ocimene synthase)

The same reaction in each source database:
- KEGG R09962 (geranyl-diphosphate diphosphate-lyase [(E)-beta-ocimene-forming]): Geranyl diphosphate <=> (E)-beta-Ocimene + Diphosphate
- MetaCyc RXN-5109: geranyl diphosphate => (E)-beta-ocimene + diphosphate
- Rhea 32691: (2E)-geranyl diphosphate = (E)-beta-ocimene + diphosphate
- SABIO-RK 15978: Geranyl diphosphate = Diphosphate + beta-Ocimene
- ModelSEED rxn16809 (geranyl-diphosphate diphosphate-lyase [(E)-beta-ocimene-forming]; (E)-beta-ocimene synthase; R09962): Geranyldiphosphate = PPi + H+ + beta-Ocimene
- ModelSEED rxn28305 (RXN-5109.d; (E)-beta-ocimene synthase; geranyl-diphosphate diphosphate-lyase [(E)-beta-ocimene-forming]): Geranyldiphosphate = PPi + H+ + beta-Ocimene
